MNXR204422: reaction in the MetaNetX namespace

Reaction: (3R,4S,5S,6R)-2-{[(4E)-2-amino-3-hydroxyoctadec-4-en-1-yl]oxy}-6-(hydroxymethyl)oxane-3,4,5-triol (MNXM1371888) [side 1] = (3R,4S,5S,6R)-2-{[(4E)-2-amino-3-hydroxyoctadec-4-en-1-yl]oxy}-6-(hydroxymethyl)oxane-3,4,5-triol (MNXM1371888) [side 2]
Mass and charge balanced. Transport between compartments.
Compounds:
- (3R,4S,5S,6R)-2-{[(4E)-2-amino-3-hydroxyoctadec-4-en-1-yl]oxy}-6-(hydroxymethyl)oxane-3,4,5-triol (MNXM1371888; chebi:185325), C24H47NO7, charge 0, SMILES CCCCCCCCCCCCC/C=C/C(O)C(N)COC1O[C@H](CO)[C@@H](O)[C@H](O)[C@H]1O

The same reaction in each source database:
- VMH CERT2gt: D-glucosyl-N-acylsphingosine [cytosol] => D-glucosyl-N-acylsphingosine [Golgi]
- VMH CERT2rt: D-glucosyl-N-acylsphingosine [cytosol] => D-glucosyl-N-acylsphingosine [endoplasmic reticulum]
- VMH GLUSIDEte: D-glucosyl-N-acylsphingosine [Golgi] => D-glucosyl-N-acylsphingosine [extracellular]
- VMH HMR_0769: D-glucosyl-N-acylsphingosine [cytosol] => D-glucosyl-N-acylsphingosine [lysosome]
- VMH HMR_0770: D-glucosyl-N-acylsphingosine [cytosol] => D-glucosyl-N-acylsphingosine [extracellular]
